# PrpR regulon

Organism: Vibrio splendidus LGP32
Source: RegPrecise 3
Regulator type: Transcription factor
Regulation mode: repressor
Size: 6 genes in 1 operons
Method: comparative genomics reconstruction; positions are relative to the first gene's start codon

Regulated operons:
Operon prpR-prpB-prpC-acnD-prpF-prpE
  Sites: GTTGTCGACACA at -262 (score 4.2); ATTGTCGACAAT at -107 (score 5.8); ATTGTCGACAAT at -88 (score 5.8); GTTGTTGACAGT at -45 (score 4.4)
  prpR (VS_1342): Propionate catabolism operon transcriptional regulator of GntR family
  prpB (VS_1343): Methylisocitrate lyase (EC 4.1.3.30)
  prpC (VS_1344): 2-methylcitrate synthase (EC 2.3.3.5)
  acnD (VS_1345): Aconitate hydratase, predicted 2-methylcitrate dehydratase FeS dependent (EC 4.2.1.79)
  prpF (VS_1346): Aconitase accessory protein PrpF
  prpE (VS_1347): Propionyl-CoA synthetase (EC 6.2.1.17)

Biological process: Methylcitrate utilization
Effector: 2-methylcitrate
Regulator family: GntR/Others
Regulator locus tag: VS_1342
Regulog: PrpR - Vibrionales
